led (ZFIN:ZDB-GENE-070117-2164)
Organism: Danio rerio
Type: Gene Ontology causal activity model

Annotated activities:
- ZDB-GENE-070117-2164 acts causally upstream of or within developmental pigmentation [mutant phenotype: PMID 9007256]